MNXR136224: isotetradecanoyl-CDPdiacylglycerol-serine O-phosphatidyltransferase

Reaction: CMP + Diisotetradecanoylphosphatidylserine = L-serine + CDP-1,2-diisotetradecanoylglycerol
Not balanced or not checked.
EC numbers: 2.7.8.8 (CDP-diacylglycerol--serine O-phosphatidyltransferase)

The same reaction in each source database:
- ModelSEED rxn10228 (isotetradecanoyl-CDPdiacylglycerol-serine O-phosphatidyltransferase): L-Serine + CDP-1,2-diisotetradecanoylglycerol = CMP + 2 H+ + Diisotetradecanoylphosphatidylserine
